EC 3.2.1.20: alpha-glucosidase (BRENDA) (part 16 of 27)
Reaction: Hydrolysis of terminal, non-reducing (1->4)-linked alpha-D-glucose residues with release of D-glucose

kcat:
- 0.0175 s-1 for 4-nitrophenyl alpha-D-glucopyranoside (pH 4.0, 80°C); Sulfurisphaera tokodaii [Park 2013]
- 0.02 s-1 for isomaltose (pH 4.0, 80°C); Sulfurisphaera tokodaii [Park 2013]
- 0.02 s-1 for maltoheptaose (pH 4.0, 80°C); Sulfurisphaera tokodaii [Park 2013]
- 0.02 s-1 for maltohexaose (pH 4.0, 80°C); Sulfurisphaera tokodaii [Park 2013]
- 0.02 s-1 for maltopentaose (pH 4.0, 80°C); Sulfurisphaera tokodaii [Park 2013]
- 0.02 s-1 for panose (pH 4.0, 80°C); Sulfurisphaera tokodaii [Park 2013]
- 0.03 s-1 for maltotetraose (pH 4.0, 80°C); Sulfurisphaera tokodaii [Park 2013]
- 0.04 s-1 for maltotriose (pH 4.0, 80°C); Sulfurisphaera tokodaii [Park 2013]
- 0.04-1.97 s-1 for kojibiose (pH 4.5, 37°C); Panicum miliaceum [Yamasaki 2005]
- 0.11 s-1 for maltose (pH 4.0, 80°C); Sulfurisphaera tokodaii [Park 2013]
- 0.2 s-1 for 4-O-alpha-D-glucopyranosyl-D-sorbitol; Erwinia rhapontici [Hall 2009]
- 0.27 s-1 for 1-O-alpha-D-glucopyranosyl-beta-D-fructofuranoside; Erwinia rhapontici [Hall 2009]
- 0.37 s-1 for 5-O-alpha-D-glucopyranosyl-D-fructose; Erwinia rhapontici [Hall 2009]
- 0.38 s-1 for 3-O-alpha-D-glucopyranosyl-D-fructose; Erwinia rhapontici [Hall 2009]
- 0.45 s-1 for 4-O-alpha-D-glucopyranosyl-D-fructose; Erwinia rhapontici [Hall 2009]
- 0.53 s-1 for p-nitrophenyl alpha-D-glucopyranoside; Aspergillus niveus [da Silva 2009]
- 0.58 s-1 for 6-O-alpha-D-glucopyranosyl-D-fructofuranoside; Erwinia rhapontici [Hall 2009]
- 0.85 s-1 for 4-O-alpha-D-glucopyranosyl-D-glucopyranose; Erwinia rhapontici [Hall 2009]
- 1.05 s-1 for maltopentaose; Dysdercus peruvianus [Silva 1995]
- 1.72 s-1 for 4-nitrophenyl alpha-D-glucopyranoside (pH 5.5, 60°C, mutant K285P); Caldanaerobacter subterraneus subsp. tengcongensis [Zhou 2010]
- 1.83 s-1 for phenyl alpha-glucoside; Aspergillus niger [Kita 1991]
- 1.89 s-1 for 4-nitrophenyl alpha-D-glucoside (recombinant enzyme, pH 5.5, 37°C); Apis cerana indica [Kaewmuangmoon 2013]
- 10 s-1 for maltoheptaose (pH 5.5, 42°C); Phaffia rhodozyma [Marin 2006]
- 10.48 s-1 for 4-nitrophenyl alpha-D-galactopyranoside (pH 7.0, 60°C); Thermotoga maritima [Raasch 2000]
- 100.4 s-1 for maltotriose (pH 6.8, 30°C, recombinant enzyme); Solanum tuberosum [Taylor 2001]
- 1020 s-1 for maltoheptaose (pH 4.5, 35°C); Schizosaccharomyces pombe [Okuyama 2005]
- 103.6 s-1 for maltotriose (at pH 6.5 and 65°C); Bifidobacterium longum subsp. Longum [Kim 2017]
- 11 s-1 for maltose (wild-type, Vmax: 11 micromol/min mg); Thermus thermophilus HB27 [Alarico 2008]
- 111 s-1 for maltotetraose (pH 4.5, 35°C); Schizosaccharomyces pombe [Okuyama 2005]
- 1171 s-1 for phenyl alpha-glucoside (pH 4.5, 35°C); Schizosaccharomyces pombe [Okuyama 2005]
- 1171 s-1 for Phenyl alpha-maltoside (pH 4.5, 35°C); Schizosaccharomyces pombe [Okuyama 2005]
- 126 s-1 for maltose (pH 3.0, 50°C, wild-type enzyme); Ferroplasma acidiphilum [Ferrer 2005]
- 127 s-1 for kojibiose (pH 5.5, 80°C); Thermoplasma acidophilum [Seo 2011]
- 127 s-1 for maltodextrin (DP = 17); Aspergillus niger [Kita 1991]
- 127 s-1 for maltooctaose; Aspergillus niger [Kita 1991]
- 1278 s-1 for maltose (pH 5.0, 95°C); Sulfolobus acidocaldarius [Choi 2013]
- 13 s-1 for 4-nitrophenyl-alpha-D-glucopyranoside (pH 5.0, 37°C, alpha-glucosidase I); Apis cerana japonica [Wongchawalit 2006]
- 13 s-1 for maltopentaose (pH 5.0, 37°C, alpha-glucosidase I); Apis cerana japonica [Wongchawalit 2006]
- 13 s-1 for maltotetraose; Apis cerana japonica [Wongchawalit 2006]
- 13 s-1 for maltotriose (pH 3.0, 50°C, wild-type enzyme); Ferroplasma acidiphilum [Ferrer 2005]
- 13 s-1 for maltotriose (pH 5.0, 37°C, alpha-glucosidase I); Apis cerana japonica [Wongchawalit 2006]
- 13 s-1 for p-nitrophenyl alpha-D-glucoside; Apis cerana japonica [Wongchawalit 2006]
- 13.66 s-1 for maltose; Aspergillus niveus [da Silva 2009]
- 139 s-1 for Phenyl alpha-maltoside (pH 4.5, 35°C); Schizosaccharomyces pombe [Okuyama 2005]
- 143 s-1 for maltose (pH 5.5, 80°C); Thermoplasma acidophilum [Seo 2011]
- 144 s-1 for maltose; Aspergillus niger [Kita 1991]
- 146 s-1 for maltoheptaose; Aspergillus niger [Kita 1991]
- 147 s-1 for maltopentaose; Aspergillus niger [Kita 1991]
- 15 s-1 for maltopentaose; Apis cerana japonica [Wongchawalit 2006]
- 15 s-1 for maltotetraose (pH 5.0, 37°C, alpha-glucosidase I); Apis cerana japonica [Wongchawalit 2006]
- 15 s-1 for maltotriose; Apis cerana japonica [Wongchawalit 2006]
- 15.3 s-1 for maltose (pH 5.5, 42°C); Phaffia rhodozyma [Marin 2006]
- 16.7 s-1 for 4-nitrophenyl alpha-D-glucopyranoside (pH 5.0, 95°C); Sulfolobus acidocaldarius [Choi 2013]
- 163 s-1 for 4-nitrophenyl alpha-D-glucopyranoside (pH 5.8, 34°C); Aplysia fasciata [Andreotti 2006]
- 163 s-1 for starch (soluble); Aspergillus niger [Kita 1991]
- 164 s-1 for isomaltose (site-specific GK24 alpha-glucosidase mutant, Vmax: 162 micromol/min mg); Thermus thermophilus HB27 [Alarico 2008]
- 170 s-1 for maltohexaose; Aspergillus niger [Kita 1991]
- 18 s-1 for maltose; Dysdercus peruvianus [Silva 1995]
- 181 s-1 for maltotriose; Aspergillus niger [Kita 1991]
- 181 s-1 for Phenyl alpha-maltoside; Aspergillus niger [Kita 1991]
- 19 s-1 for p-Nitrophenyl-alpha-glucoside; Dysdercus peruvianus [Silva 1995]
- 19.92 s-1 for p-nitrophenyl-alpha-D-glucopyranoside; Caldanaerobacter subterraneus subsp. tengcongensis MB4 [Zhou 2009]
- 193 s-1 for maltotetraose; Aspergillus niger [Kita 1991]
- 2 s-1 for maltose (site-specific mutant of HB27 alpha-glucosidase, Vmax: 1.9 micromol/min mg); Thermus thermophilus HB27 [Alarico 2008]
- 2.8 s-1 for maltotetraose (pH 3.0, 50°C, wild-type enzyme); Ferroplasma acidiphilum [Ferrer 2005]
- 2.84 s-1 for maltotetraose (recombinant enzyme, pH 5.5, 37°C); Apis cerana indica [Kaewmuangmoon 2013]
- 2.87 s-1 for soluble starch (pH 5.5, 42°C); Phaffia rhodozyma [Marin 2006]
- 20 s-1 for trehalose (site-specific GK24 alpha-glucosidase mutant, Vmax: 20 micromol/min mg); Thermus thermophilus HB27 [Alarico 2008]
- 216 s-1 for isomaltose (pH 4.5, 35°C); Schizosaccharomyces pombe [Okuyama 2005]
- 217.2 s-1 for maltotriose; Caldanaerobacter subterraneus subsp. tengcongensis MB4 [Zhou 2009]
- 22 s-1 for maltose; Apis cerana japonica [Wongchawalit 2006]
- 22 s-1 for maltose (pH 5.0, 37°C, alpha-glucosidase I); Apis cerana japonica [Wongchawalit 2006]
- 22 s-1 for maltose (wild-type, Vmax: 21 micromol/min mg); Thermus thermophilus HB27 [Alarico 2008]
- 22.5 s-1 for 4-nitrophenyl alpha-D-glucopyranoside (pH 3.0, 50°C, wild-type enzyme); Ferroplasma acidiphilum [Ferrer 2005]
- 22.5 s-1 for phenyl-alpha-D-glucoside; Dysdercus peruvianus [Silva 1995]
- 22.9 s-1 for isomaltose (pH 5.5, 80°C); Thermoplasma acidophilum [Seo 2011]
- 24.2 s-1 for amylopectin (pH 4.5, 37°C); Panicum miliaceum [Yamasaki 2005]
- 24.5 s-1 for glycogen; Aspergillus niveus [da Silva 2009]
- 24.62 s-1 for starch; Aspergillus niveus [da Silva 2009]
- 25 s-1 for maltose; Hordeum vulgare [Frandsen 2000]
- 25.48 s-1 for amylopectin; Aspergillus niveus [da Silva 2009]
- 253.5 s-1 for maltose; Caldanaerobacter subterraneus subsp. tengcongensis MB4 [Zhou 2009]
- 257 s-1 for isomaltose (wild-type, Vmax: 250 micromol/min mg); Thermus thermophilus HB27 [Alarico 2008]
- 26.2 s-1 for amylose (pH 4.5, 37°C); Panicum miliaceum [Yamasaki 2005]
- 26.6 s-1 for maltotriose (recombinant enzyme, pH 5.5, 37°C); Apis cerana indica [Kaewmuangmoon 2013]
- 295 s-1 for isomaltose (site-specific mutant of HB27 alpha-glucosidase, Vmax: 286 micromol/min mg); Thermus thermophilus HB27 [Alarico 2008]
- 3-6 s-1 for soluble starch (pH 5.5, 42°C); Phaffia rhodozyma [Marin 2006]
- 3.42 s-1 for maltoheptaose; Dysdercus peruvianus [Silva 1995]
- 3.5 s-1 for N-[[2-carboxy-5-(4-methoxyphenyl)thiophen-3-yl]carbamoyl]-L-tyrosine (site-specific GK24 alpha-glucosidase mutant, Vmax: 3.4 micromol/min mg); Thermus thermophilus HB27 [Alarico 2008]
- 3.77 s-1 for turanose; Dysdercus peruvianus [Silva 1995]
- 3.8 s-1 for phenyl alpha-glucoside (pH 4.5, 37°C); Panicum miliaceum [Yamasaki 2005]
- 3.97 s-1 for maltohexaose; Dysdercus peruvianus [Silva 1995]
- 316 s-1 for maltopentaose; Caldanaerobacter subterraneus subsp. tengcongensis MB4 [Zhou 2009]
- 32.3 s-1 for kojibiose; Aspergillus niger [Kita 1991]
- 33 s-1 for 4-nitrophenyl alpha-D-glucopyranoside (pH 4.5, 85°C, recombinant enzyme); Saccharolobus solfataricus [Ernst 2006]
- 33.5 s-1 for maltose (pH 4.5, 37°C); Panicum miliaceum [Yamasaki 2005]
- 330.1 s-1 for maltotetraose; Caldanaerobacter subterraneus subsp. tengcongensis MB4 [Zhou 2009]
- 343 s-1 for trehalose (wild-type, Vmax: 333 micromol/min mg); Thermus thermophilus HB27 [Alarico 2008]
- 35.2 s-1 for maltoheptaose (pH 6.8, 30°C, recombinant enzyme); Solanum tuberosum [Taylor 2001]
- 35.7 s-1 for nigerose (pH 4.5, 37°C); Panicum miliaceum [Yamasaki 2005]
- 35.9 s-1 for maltose (pH 6.8, 30°C, recombinant enzyme); Solanum tuberosum [Taylor 2001]
- 35.9 s-1 for panose (pH 5.5, 80°C); Thermoplasma acidophilum [Seo 2011]
- 36.1 s-1 for maltohexaose (pH 4.5, 37°C); Panicum miliaceum [Yamasaki 2005]
- 361 s-1 for isomaltose (wild-type, Vmax: 357 micromol/min mg); Thermus thermophilus HB27 [Alarico 2008]
- 371 s-1 for 4-nitrophenyl alpha-D-glucoside (at pH 6.5 and 65°C); Bifidobacterium longum subsp. Longum [Kim 2017]
- 372 s-1 for maltohexaose (pH 5.0, 95°C); Sulfolobus acidocaldarius [Choi 2013]
- 4.07 s-1 for sucrose; Dysdercus peruvianus [Silva 1995]
- 4.27 s-1 for 4-nitrophenyl alpha-D-glucopyranoside (pH 5.5, 60°C, mutant L152P); Caldanaerobacter subterraneus subsp. tengcongensis [Zhou 2010]
- 4.6 s-1 for soluble starch (recombinant enzyme, pH 5.5, 37°C); Apis cerana indica [Kaewmuangmoon 2013]
- 4.67 s-1 for p-aminophenyl-alpha-D-glucoside; Dysdercus peruvianus [Silva 1995]
- 40 s-1 for sucrose; Apis cerana japonica [Wongchawalit 2006]
- 40.7 s-1 for maltotetraose (pH 4.5, 37°C); Panicum miliaceum [Yamasaki 2005]
- 43.9 s-1 for maltotriose (pH 4.5, 37°C); Panicum miliaceum [Yamasaki 2005]
- 433 s-1 for kojibiose (pH 4.5, 35°C); Schizosaccharomyces pombe [Okuyama 2005]
- 435 s-1 for nigerose (pH 4.5, 35°C); Schizosaccharomyces pombe [Okuyama 2005]
- 47 s-1 for trehalose (site-specific mutant of HB27 alpha-glucosidase, Vmax: 46 micromol/min mg); Thermus thermophilus HB27 [Alarico 2008]
- 47.5 s-1 for maltoheptaose (pH 4.5, 37°C); Panicum miliaceum [Yamasaki 2005]
- 489 s-1 for maltose (pH 5.8, 34°C); Aplysia fasciata [Andreotti 2006]
- 49.7 s-1 for soluble starch (pH 4.5, 37°C); Panicum miliaceum [Yamasaki 2005]
- 5 s-1 for maltose (at pH 6.5 and 65°C); Bifidobacterium longum subsp. Longum [Kim 2017]
- 5.2 s-1 for isomaltose (recombinant enzyme, pH 5.5, 37°C); Apis cerana indica [Kaewmuangmoon 2013]
- 5.22 s-1 for maltotetraose; Dysdercus peruvianus [Silva 1995]
- 5.75 s-1 for isomaltose (pH 4.5, 37°C); Panicum miliaceum [Yamasaki 2005]
- 50.5 s-1 for isomaltose; Aspergillus niger [Kita 1991]
- 527 s-1 for maltotetraose (pH 5.0, 95°C); Sulfolobus acidocaldarius [Choi 2013]
- 54.6 s-1 for sucrose; Bacillus sp. (in: Bacteria) [Nakao 1994]
- 550 s-1 for maltotriose (pH 5.0, 95°C); Sulfolobus acidocaldarius [Choi 2013]
- 57.2 s-1 for maltohexaose (pH 6.8, 30°C, recombinant enzyme); Solanum tuberosum [Taylor 2001]
- 59.7 s-1 for 4-nitrophenyl alpha-D-glucopyranoside (pH 5.5, 80°C); Thermoplasma acidophilum [Seo 2011]
- 6.02 s-1 for maltose; Hordeum vulgare [Im 1995]
- 6.17 s-1 for maltotriose; Dysdercus peruvianus [Silva 1995]
- 6.26 s-1 for maltohexaose; Hordeum vulgare [Im 1995]
- 6.64 s-1 for 4-nitrophenyl alpha-D-glucopyranoside (pH 5.5, 60°C, wild-type enzyme); Caldanaerobacter subterraneus subsp. tengcongensis [Zhou 2010]
- 6.65 s-1 for maltotriose; Hordeum vulgare [Im 1995]
- 6.67 s-1 for maltoheptaose; Hordeum vulgare [Im 1995]
- 6.98 s-1 for maltotetraose; Hordeum vulgare [Im 1995]
- 611 s-1 for maltopentaose (pH 5.0, 95°C); Sulfolobus acidocaldarius [Choi 2013]
- 64.3 s-1 for maltopentaose (pH 6.8, 30°C, recombinant enzyme); Solanum tuberosum [Taylor 2001]
- 69.6 s-1 for 4-nitrophenyl alpha-D-glucopyranoside (pH 6.8, 30°C, recombinant enzyme); Solanum tuberosum [Taylor 2001]
- 7.15 s-1 for maltopentaose; Hordeum vulgare [Im 1995]
- 7.25 s-1 for 4-nitrophenyl alpha-D-glucopyranoside (pH 5.5, 60°C, mutant T430P); Caldanaerobacter subterraneus subsp. tengcongensis [Zhou 2010]
- 704 s-1 for panose (pH 4.5, 35°C); Schizosaccharomyces pombe [Okuyama 2005]
- 709 s-1 for maltose (pH 4.5, 35°C); Schizosaccharomyces pombe [Okuyama 2005]
- 74.6 s-1 for maltotetraose (pH 6.8, 30°C, recombinant enzyme); Solanum tuberosum [Taylor 2001]
- 75.9 s-1 for 4-nitrophenyl alpha-D-glucopyranosyl-1,4-alpha-D-glucopyranoside (pH 5.8, 34°C); Aplysia fasciata [Andreotti 2006]
- 8 s-1 for maltotriose (pH 5.5, 42°C); Phaffia rhodozyma [Marin 2006]
- 8.7 s-1 for kojibiose; Apis cerana japonica [Wongchawalit 2006]
- 8.7 s-1 for kojibiose (pH 5.0, 37°C, alpha-glucosidase I); Apis cerana japonica [Wongchawalit 2006]
- 81.7 s-1 for maltose (pH 4.5, 37°C, recombinant enzyme); Hordeum vulgare [Naested 2006]
- 810 s-1 for maltopentaose (pH 4.5, 35°C); Schizosaccharomyces pombe [Okuyama 2005]
- 845 s-1 for sucrose (recombinant enzyme, pH 5.5, 37°C); Apis cerana indica [Kaewmuangmoon 2013]
- 85.5 s-1 for maltotetraose (pH 5.5, 80°C); Thermoplasma acidophilum [Seo 2011]
- 874 s-1 for maltohexaose (pH 4.5, 35°C); Schizosaccharomyces pombe [Okuyama 2005]
- 88.4 s-1 for nigerose; Aspergillus niger [Kita 1991]
- 9.12 s-1 for 4-nitrophenyl alpha-D-glucopyranoside (pH 7.0, 60°C); Thermotoga maritima [Raasch 2000]
- 9.3 s-1 for isomaltose (at pH 6.5 and 65°C); Bifidobacterium longum subsp. Longum [Kim 2017]
- 9.44 s-1 for kojibiose (pH 4.5, 37°C); Panicum miliaceum [Yamasaki 2005]
- 90.2 s-1 for maltotriose (pH 5.5, 80°C); Thermoplasma acidophilum [Seo 2011]
- 94 s-1 for sucrose (pH 3.0, 50°C, wild-type enzyme); Ferroplasma acidiphilum [Ferrer 2005]
- 994 s-1 for maltotriose (pH 4.5, 35°C); Schizosaccharomyces pombe [Okuyama 2005]

kcat/KM:
- 0.0013 mM-1 s-1 for isomaltose (pH 4.0, 80°C); Sulfurisphaera tokodaii [Park 2013]
- 0.0034 mM-1 s-1 for panose (pH 4.0, 80°C); Sulfurisphaera tokodaii [Park 2013]
- 0.0038 mM-1 s-1 for maltoheptaose (pH 4.0, 80°C); Sulfurisphaera tokodaii [Park 2013]
- 0.0052 mM-1 s-1 for maltohexaose (pH 4.0, 80°C); Sulfurisphaera tokodaii [Park 2013]
- 0.0055 mM-1 s-1 for 4-nitrophenyl alpha-D-glucopyranoside (pH 4.0, 80°C); Sulfurisphaera tokodaii [Park 2013]
- 0.0097 mM-1 s-1 for maltose (pH 4.0, 80°C); Sulfurisphaera tokodaii [Park 2013]
- 0.0098 mM-1 s-1 for maltopentaose (pH 4.0, 80°C); Sulfurisphaera tokodaii [Park 2013]
- 0.0113 mM-1 s-1 for maltotetraose (pH 4.0, 80°C); Sulfurisphaera tokodaii [Park 2013]
- 0.0136 mM-1 s-1 for maltotriose (pH 4.0, 80°C); Sulfurisphaera tokodaii [Park 2013]
- 0.1 mM-1 s-1 for isomaltose (at pH 6.5 and 65°C); Bifidobacterium longum subsp. Longum [Kim 2017]
- 0.1 mM-1 s-1 for maltose (at pH 6.5 and 65°C); Bifidobacterium longum subsp. Longum [Kim 2017]
- 0.1 mM-1 s-1 for maltotetraose (60°C, pH not specified in the publication); Ferroplasma acidiphilum [Golyshina 2006]
- 0.11 mM-1 s-1 for maltotetraose (recombinant enzyme, pH 5.5, 37°C); Apis cerana indica [Kaewmuangmoon 2013]
- 0.21 mM-1 s-1 for soluble starch (recombinant enzyme, pH 5.5, 37°C); Apis cerana indica [Kaewmuangmoon 2013]
- 0.23 mM-1 s-1 for isomaltose (recombinant enzyme, pH 5.5, 37°C); Apis cerana indica [Kaewmuangmoon 2013]
- 0.3 mM-1 s-1 for maltotetraose (60°C, pH not specified in the publication); Ferroplasma acidiphilum [Golyshina 2006]
- 0.3 mM-1 s-1 for maltotetraose (pH 3.0, 50°C, wild-type enzyme); Ferroplasma acidiphilum [Ferrer 2005]
- 0.45 mM-1 s-1 for 4-nitrophenyl alpha-D-glucoside (recombinant enzyme, pH 5.5, 37°C); Apis cerana indica [Kaewmuangmoon 2013]
- 0.6 mM-1 s-1 for maltotetraose (60°C, pH not specified in the publication); Ferroplasma acidiphilum [Golyshina 2006]
- 1 mM-1 s-1 for maltotriose (recombinant enzyme, pH 5.5, 37°C); Apis cerana indica [Kaewmuangmoon 2013]
- 101 mM-1 s-1 for maltose (60°C, pH not specified in the publication); Ferroplasma acidiphilum [Golyshina 2006]
- 103 mM-1 s-1 for kojibiose (pH 5.5, 80°C); Thermoplasma acidophilum [Seo 2011]
- 12.1 mM-1 s-1 for nigerose (at pH 6.5 and 65°C); Bifidobacterium longum subsp. Longum [Kim 2017]
- 128 mM-1 s-1 for maltotetraose (pH 5.5, 80°C); Thermoplasma acidophilum [Seo 2011]
- 142 mM-1 s-1 for sucrose (60°C, pH not specified in the publication); Ferroplasma acidiphilum [Golyshina 2006]
- 1597 mM-1 s-1 for maltose (pH 5.0, 95°C); Sulfolobus acidocaldarius [Choi 2013]
- 1759 mM-1 s-1 for maltotetraose (pH 5.0, 95°C); Sulfolobus acidocaldarius [Choi 2013]
- 18.45 mM-1 s-1 for p-nitrophenyl-alpha-D-glucopyranoside; Caldanaerobacter subterraneus subsp. tengcongensis MB4 [Zhou 2009]
- 18.8 mM-1 s-1 for maltotriose (60°C, pH not specified in the publication); Ferroplasma acidiphilum [Golyshina 2006]
- 18.8 mM-1 s-1 for maltotriose (pH 3.0, 50°C, wild-type enzyme); Ferroplasma acidiphilum [Ferrer 2005]
- 1833 mM-1 s-1 for maltotriose (pH 5.0, 95°C); Sulfolobus acidocaldarius [Choi 2013]
- 19.2 mM-1 s-1 for 4-nitrophenyl alpha-D-glucopyranoside (pH 5.0, 95°C); Sulfolobus acidocaldarius [Choi 2013]
- 19.95 mM-1 s-1 for maltotetraose; Caldanaerobacter subterraneus subsp. tengcongensis MB4 [Zhou 2009]
- 1910 mM-1 s-1 for maltopentaose (pH 5.0, 95°C); Sulfolobus acidocaldarius [Choi 2013]
- 194 mM-1 s-1 for maltotriose (pH 5.5, 80°C); Thermoplasma acidophilum [Seo 2011]
- 197 mM-1 s-1 for maltose (60°C, pH not specified in the publication); Ferroplasma acidiphilum [Golyshina 2006]
- 197 mM-1 s-1 for maltose (pH 3.0, 50°C, wild-type enzyme); Ferroplasma acidiphilum [Ferrer 2005]
- 2.65 mM-1 s-1 for 4-nitrophenyl alpha-D-glucopyranoside (pH 5.5, 60°C, mutant L152P); Caldanaerobacter subterraneus subsp. tengcongensis [Zhou 2010]
- 206.1 mM-1 s-1 for 4-nitrophenyl alpha-D-glucoside (at pH 6.5 and 65°C); Bifidobacterium longum subsp. Longum [Kim 2017]
- 220 mM-1 s-1 for maltose (pH 5.5, 80°C); Thermoplasma acidophilum [Seo 2011]
- 220 mM-1 s-1 for sucrose (pH 3.0, 50°C, mutant enzyme H47A); Ferroplasma acidiphilum [Ferrer 2005]
- 227 mM-1 s-1 for sucrose (pH 3.0, 50°C, mutant enzyme H243A); Ferroplasma acidiphilum [Ferrer 2005]
- 28 mM-1 s-1 for maltotriose (60°C, pH not specified in the publication); Ferroplasma acidiphilum [Golyshina 2006]
- 291 mM-1 s-1 for sucrose (pH 3.0, 50°C, mutant enzyme H277A); Ferroplasma acidiphilum [Ferrer 2005]
- 293 mM-1 s-1 for sucrose (60°C, pH not specified in the publication); Ferroplasma acidiphilum [Golyshina 2006]
- 293 mM-1 s-1 for sucrose (pH 3.0, 50°C, wild-type enzyme); Ferroplasma acidiphilum [Ferrer 2005]
- 296 mM-1 s-1 for sucrose (pH 3.0, 50°C, mutant enzyme H325A); Ferroplasma acidiphilum [Ferrer 2005]
- 297 mM-1 s-1 for sucrose (pH 3.0, 50°C, mutant enzyme H275A); Ferroplasma acidiphilum [Ferrer 2005]
- 302 mM-1 s-1 for sucrose (pH 3.0, 50°C, mutant enzyme H9A); Ferroplasma acidiphilum [Ferrer 2005]
- 312 mM-1 s-1 for sucrose (pH 3.0, 50°C, mutant enzyme H41A); Ferroplasma acidiphilum [Ferrer 2005]
- 33.7 mM-1 s-1 for 4-nitrophenyl alpha-D-glucopyranoside (pH 5.5, 80°C); Thermoplasma acidophilum [Seo 2011]
- 37 mM-1 s-1 for maltotriose (60°C, pH not specified in the publication); Ferroplasma acidiphilum [Golyshina 2006]
- 39.8 mM-1 s-1 for maltotriose (at pH 6.5 and 65°C); Bifidobacterium longum subsp. Longum [Kim 2017]
- 4.42 mM-1 s-1 for 4-nitrophenyl alpha-D-glucopyranoside (pH 5.5, 60°C, mutant T430P); Caldanaerobacter subterraneus subsp. tengcongensis [Zhou 2010]
- 4.5 mM-1 s-1 for 4-nitrophenyl alpha-D-glucopyranoside (pH 3.0, 50°C, wild-type enzyme); Ferroplasma acidiphilum [Ferrer 2005]
- 4.5 mM-1 s-1 for maltotetraose (at pH 6.5 and 65°C); Bifidobacterium longum subsp. Longum [Kim 2017]
- 40.17 mM-1 s-1 for maltose; Caldanaerobacter subterraneus subsp. tengcongensis MB4 [Zhou 2009]
- 47.01 mM-1 s-1 for maltopentaose; Caldanaerobacter subterraneus subsp. tengcongensis MB4 [Zhou 2009]
- 47.43 mM-1 s-1 for maltotriose; Caldanaerobacter subterraneus subsp. tengcongensis MB4 [Zhou 2009]
- 5.37 mM-1 s-1 for 4-nitrophenyl alpha-D-glucopyranoside (pH 5.5, 60°C, mutant K285P); Caldanaerobacter subterraneus subsp. tengcongensis [Zhou 2010]
- 5.4 mM-1 s-1 for isomaltose (pH 5.5, 80°C); Thermoplasma acidophilum [Seo 2011]
- 5.4 mM-1 s-1 for panose (pH 5.5, 80°C); Thermoplasma acidophilum [Seo 2011]
- 5.4 mM-1 s-1 for sucrose (pH 3.0, 50°C, mutant enzyme H390A); Ferroplasma acidiphilum [Ferrer 2005]
- 55.4 mM-1 s-1 for sucrose (recombinant enzyme, pH 5.5, 37°C); Apis cerana indica [Kaewmuangmoon 2013]
- 6.15 mM-1 s-1 for 4-nitrophenyl alpha-D-glucopyranoside (pH 5.5, 60°C, wild-type enzyme); Caldanaerobacter subterraneus subsp. tengcongensis [Zhou 2010]
- 716 mM-1 s-1 for maltohexaose (pH 5.0, 95°C); Sulfolobus acidocaldarius [Choi 2013]
- 73 mM-1 s-1 for maltose (60°C, pH not specified in the publication); Ferroplasma acidiphilum [Golyshina 2006]
- for amylopectin (231.64 1/s*mg*ml); Aspergillus niveus [da Silva 2009]
- for glycogen (612.5 1/s*mg*ml); Aspergillus niveus [da Silva 2009]
- for maltose (23.96 1/s*mg*ml); Aspergillus niveus [da Silva 2009]
- for p-nitrophenyl alpha-D-glucopyranoside (0.96 1/s*mg*ml); Aspergillus niveus [da Silva 2009]
- for starch (351.71 1/s*mg*ml); Aspergillus niveus [da Silva 2009]

Specific activity:
- 0.2 micromol/min/ml, substrate trehalose; Aspergillus niveus [da Silva 2009]
- 0.3 micromol/min/ml, substrate isomaltose; Aspergillus niveus [da Silva 2009]
- 0.4 micromol/min/ml, substrate beta-cyclodextrin; Aspergillus niveus [da Silva 2009]
- 1.2 micromol/min/ml, substrate p-nitrophenyl alpha-D-glucopyranoside; Aspergillus niveus [da Silva 2009]
- 2.7 micromol/min/ml, substrate maltose; Aspergillus niveus [da Silva 2009]
- 4.2 micromol/min/ml, substrate amylopectin; Aspergillus niveus [da Silva 2009]
- 4.2 micromol/min/ml, substrate maltooligosaccharide; Aspergillus niveus [da Silva 2009]
- 4.2 micromol/min/ml, substrate maltotriose; Aspergillus niveus [da Silva 2009]
- 4.3 micromol/min/ml, substrate maltotetraose; Aspergillus niveus [da Silva 2009]
- 4.3 micromol/min/ml, substrate starch; Aspergillus niveus [da Silva 2009]
- 4.4 micromol/min/ml, substrate amylose; Aspergillus niveus [da Silva 2009]
- 4.5 micromol/min/ml, substrate glycogen; Aspergillus niveus [da Silva 2009]
- 4.5 micromol/min/ml, substrate maltopentaose; Aspergillus niveus [da Silva 2009]
- aggregation of maltodextrin glucosidase in the cytoplasm is partially prevented by the co-expression of GroEL and GroES, and using externally supplemented glycerol or lowering the culture temperature. Co-expression of GroEL and GroES or simultaneous presence of overexpressed GroEL, GroES and externally supplemented glycerol together results significant increase of the activity of maltodextrin glucosidase; Escherichia coli [Paul 2008]
- overview about extracellular, intracellular and total enzyme production levels of some high alpha-glucosidase-producing amylolytic isolates and reference strains after cultivation of 15 hours in MII medium; Geobacillus sp. [Coleri 2009]
- shows specific activity of 0.70 U/ml; Rattus norvegicus [Yoshida 2008]
- substrate specificity; Trichoderma viride [Shanmugam 2001]
- 0.0000063 µmol/min/mg (in salivary gland); Chilo suppressalis [Zibaee 2009]
- 0.000009 µmol/min/mg (in midgut); Chilo suppressalis [Zibaee 2009]
- 0.0027 µmol/min/mg (partially purified enzyme); Entamoeba histolytica [Bravo-Torres 2004]
- 0.0106 µmol/min/mg (neutral alpha-glucosidase in epididymal cauda); Mus musculus [Martini 2007]
- 0.0117 µmol/min/mg (neutral alpha-glucosidase in epididymal corpus); Mus musculus [Martini 2007]
- 0.0154 µmol/min/mg (neutral alpha-glucosidase in kidney); Mus musculus [Martini 2007]
- 0.0226 µmol/min/mg (neutral alpha-glucosidase in complete epididymis); Mus musculus [Martini 2007]
- 0.024 µmol/min/mg (glucoamylase activity with substrate starch, small intestine); Camelus dromedarius [Mohamed 2007]
- 0.0307 µmol/min/mg (neutral alpha-glucosidase in epididymal caput); Mus musculus [Martini 2007]
- 0.043 µmol/min/mg (maltase activity with substrate maltose, small intestine); Camelus dromedarius [Mohamed 2007]
- 0.13 µmol/min/mg (crude extract); Apis cerana japonica [Wongchawalit 2006]
- 0.13 µmol/min/mg (purified recombinant enzyme, substrate 4-nitrophenyl 3-deoxy-alpha-D-glucopyranoside, recombinant enzyme); Aspergillus niger [Ogawa 2006]
- 0.14 µmol/min/mg (purified wild-type enzyme, substrate 4-nitrophenyl 3-deoxy-alpha-D-glucopyranoside, recombinant enzyme); Aspergillus niger [Ogawa 2006]
- 0.2 µmol/min/mg; Lentinula edodes [Yamasaki 1978]
- 0.326 µmol/min/mg (after purification); Caldanaerobacter subterraneus subsp. tengcongensis MB4 [Zhou 2009]
- 0.36 µmol/min/mg (p-nitrophenyl-alpha-D-glucopyranoside); Caldanaerobacter subterraneus subsp. tengcongensis MB4 [Zhou 2009]
- 0.73 µmol/min/mg (substrate dextrin); Caldanaerobacter subterraneus subsp. tengcongensis MB4 [Zhou 2009]
- 0.807 µmol/min/mg; Hordeum vulgare [Muslin 2000]
- 0.85 µmol/min/mg; Beta vulgaris [Yamasaki 1991]
- 0.96 µmol/min/mg (purified recombinant enzyme, substrate 4-nitrophenyl alpha-D-glucopyranoside, recombinant enzyme); Aspergillus niger [Ogawa 2006]
- 1 µmol/min/mg (purified enzyme, substrate isomaltose); Mortierella alliacea [Tanaka 2002]
- 1.06 µmol/min/mg (purified wild-type enzyme, substrate 4-nitrophenyl alpha-D-glucopyranoside, recombinant enzyme); Aspergillus niger [Ogawa 2006]
- 1.09 µmol/min/mg (substrate maltotetraose); Caldanaerobacter subterraneus subsp. tengcongensis MB4 [Zhou 2009]
- 1.32 µmol/min/mg; Amylomyces rouxii [Flores-Carreon 1972]
- 1.405 µmol/min/mg; Aspergillus niger [Rudick 1979]
- 1.6 µmol/min/mg (purified recombinant His-tagged enzyme, pH 5.5, 37°C, substrate 4-nitrophenyl alpha-D-glucoside); Apis cerana indica [Kaewmuangmoon 2013]
- 1.7 µmol/min/mg (purified recombinant mutant A200V, substrate maltose); Geobacillus stearothermophilus [Tsujimoto 2007]
- 100 µmol/min/mg (pH 6.6, 37°C); Saccharomyces cerevisiae [Dimitrijevic 2012]
- 101 µmol/min/mg (purified isozyme 2, substrate maltose); Trichomonas vaginalis [Ter Kuile 2000]
- 11.3 µmol/min/mg (purified enzyme); Apis mellifera [Nishimoto 2001]
- 12.4 µmol/min/mg (purified enzyme); Purpureocillium lilacinum [Kobayashi 2003]
- 12.7 µmol/min/mg (pH 4.0, 80°C); Sulfurisphaera tokodaii [Park 2013]
- 120 µmol/min/mg (enzyme mutant N694L, transglucosylation activity, pH 4.0, 37°C); Aspergillus niger [Ma 2017]

References:
[Rudick 1979] Rudick, M.J.; Fitzgerald, Z.E.; Rudick, V.L. Intra- and extracellular forms of alpha-glucosidase from Aspergillus niger (1979), Arch. Biochem. Biophys., 193, 509-520.
[Yamasaki 1978] Yamasaki, Y.; Suzuki, Y. Purification and properties of alpha-glucosidase and glucoamylase from Lentinus edodes (Berk.) Sing. (1978), Agric. Biol. Chem., 42, 971-980.
[Flores-Carreon 1972] Flores-Carreon, A.; Ruiz-Herrera, J. Purification and characterization of alpha-glucosidase from Mucor rouxii (1972), Biochim. Biophys. Acta, 258, 496-505.
[Im 1995] Im, H.; Henson, C.A. Characterization of high pI alpha-glucosidase from germinated barley seeds: substrate specificity subsite affinities and active-site residues (1995), Carbohydr. Res., 277, 145-159.
[Yamasaki 1991] Yamasaki, Y.; Konno, H. Purification and properties of alpha-glucosidase from suspension-cultured sugar-beet cells (1991), Phytochemistry, 30, 2861-2863.
[Frandsen 2000] Frandsen, T.P.; Lok, F.; Mirgorodskaya, E.; Roepstorff, P.; Svensson, B. Purification, enzymatic characterization, and nucleotide sequence of a high-isoelectric-point alpha-glucosidase from barley malt (2000), Plant Physiol., 123, 275-286.
[Kita 1991] Kita, A.; Matsui, H.; Somoto, A.; Kimura, A.; Takata, M.; Chiba, S. Substrate specificity and subsite affinities of crystalline alpha-glucosidase from Aspergillus niger (1991), Agric. Biol. Chem., 55, 2327-2335.
[Silva 1995] Silva, C.P.; Terra, W.R. An alpha-glucosidase from perimicrovillar membranes of Dysdercus peruvianus (hemiptera: pyrrhocoridae) midgut cells. Purification and properties (1995), Insect Biochem. Mol. Biol., 25, 487-494.
[Muslin 2000] Muslin, E.H.; Kanikula, A.M.; Clark, S.E.; Henson, C.A. Overexpression, purification, and characterization of a barley alpha-glucosidase secreted by Pichia pastoris (2000), Protein Expr. Purif., 18, 20-26.
[Nakao 1994] Nakao, M.; Nakayama, T.; Harada, M.; Kakudo, A.; Ikemoto, H.; Kobayashi, S.; Shibano, Y. Purification and characterization of a Bacillus sp. SAM1606 thermostable alpha-glucosidase with transglucosylation activity (1994), Appl. Microbiol. Biotechnol., 41, 337-343.
[Nishimoto 2001] Nishimoto, M.; Kubota, M.; Tsuji, M.; Mori, H.; Kimura, A.; Matsui, H.; Chiba, S. Purification and substrate specificity of honeybee, Apis mellifera L., alpha-glucosidase III (2001), Biosci. Biotechnol. Biochem., 65, 1610-1616.
[Tanaka 2002] Tanaka, Y.; Aki, T.; Hidaka, Y.; Furuya, Y.; Kawamoto, S.; Shigeta, S.; Ono, K.; Suzuki, O. Purification and characterization of a novel fungal alpha-glucosidase from Mortierella alliacea with high starch-hydrolytic activity (2002), Biosci. Biotechnol. Biochem., 66, 2415-2423.
[Kobayashi 2003] Kobayashi, I.; Tokuda, M.; Hashimoto, H.; Konda, T.; Nakano, H.; Kitahata, S. Purification and characterization of a new type of alpha-glucosidase from Paecilomyces lilacinus that has transglucosylation activity to produce alpha-1,3- and alpha-1,2-linked oligosaccharides (2003), Biosci. Biotechnol. Biochem., 67, 29-35.
[Raasch 2000] Raasch, C.; Streit, W.; Schanzer, J.; Bibel, M.; Gosslar, U.; Liebl, W. Thermotoga maritima AglA, an extremely thermostable NAD+-, Mn2+-, and thiol-dependent alpha-glucosidase (2000), Extremophiles, 4, 189-200.
[Bravo-Torres 2004] Bravo-Torres, J.C.; Villagomez-Castro, J.C.; Calvo-Mendez, C.; Flores-Carreon, A.; Lopez-Romero, E. Purification and biochemical characterisation of a membrane-bound alpha-glucosidase from the parasite Entamoeba histolytica (2004), Int. J. Parasitol., 34, 455-462.
[Shanmugam 2001] Shanmugam, V.; Sriram, S.; Babu, S.; Nandakumar, R.; Raguchander, T.; Balasubramanian, P.; Samiyappan, R. Purification and characterization of an extracellular alpha-glucosidase protein from Trichoderma viride which degrades a phytotoxin associated with sheath blight disease in rice (2001), J. Appl. Microbiol., 90, 320-329.
[Ter Kuile 2000] Ter Kuile, B.H.; Hrdy, I.; Sanchez, L.B.; Muller, M. Purification and specificity of two alpha-glucosidase isoforms of the parasitic protist Trichomonas vaginalis (2000), J. Eukaryot. Microbiol., 47, 440-442.
[Taylor 2001] Taylor, M.A.; Ross, H.A.; McRae, D.; Wright, F.; Viola, R.; Davies, H.V. Copy-DNA cloning and characterisation of a potato alpha-glucosidase: expression in Escherichia coli and effects of down-regulation in transgenic potato (2001), Planta, 213, 258-264.
[Okuyama 2005] Okuyama, M.; Tanimoto, Y.; Ito, T.; Anzai, A.; Mori, H.; Kimura, A.; Matsui, H.; Chiba, S. Purification and characterization of the hyper-glycosylated extracellular alpha-glucosidase from Schizosaccharomyces pombe (2005), Enzyme Microb. Technol., 37, 472-480.
[Ogawa 2006] Ogawa, M.; Nishio, T.; Minoura, K.; Uozumi, T.; Wada, M.; Hashimoto, N.; Kawachi, R.; Oku, T. Recombinant alpha-glucosidase from Aspergillus niger. Overexpression by Emericella nidulans, purification and characterization (2006), J. Appl. Glycosci., 53, 13-16.
[Andreotti 2006] Andreotti, G.; Giordano, A.; Tramice, A.; Mollo, E.; Trincone, A. Hydrolyses and transglycosylations performed by purified alpha-D-glucosidase of the marine mollusc Aplysia fasciata (2006), J. Biotechnol., 122, 274-284.
[Ernst 2006] Ernst, H.A.; Lo Leggio, L.; Willemoes, M.; Leonard, G.; Blum, P.; Larsen, S. Structure of the Sulfolobus solfataricus alpha-glucosidase: implications for domain conservation and substrate recognition in GH31 (2006), J. Mol. Biol., 358, 1106-1124.
[Yamasaki 2005] Yamasaki, Y.; Fujimoto, M.; Kariya, J.; Konno, H. Purification and characterization of an alpha-glucosidase from germinating millet seeds (2005), Phytochemistry, 66, 851-857.
[Naested 2006] Naested, H.; Kramhoft, B.; Lok, F.; Bojsen, K.; Yu, S.; Svensson, B. Production of enzymatically active recombinant full-length barley high pI alpha-glucosidase of glycoside family 31 by high cell-density fermentation of Pichia pastoris and affinity purification (2006), Protein Expr. Purif., 46, 56-63.
[Marin 2006] Marin, D.; Linde, D.; Lobato, M.F. Purification and biochemical characterization of an alpha-glucosidase from Xanthophyllomyces dendrorhous (2006), Yeast, 23, 117-125.
[Wongchawalit 2006] Wongchawalit, J.; Yamamoto, T.; Nakai, H.; Kim, Y.M.; Sato, N.; Nishimoto, M.; Okuyama, M.; Mori, H.; Saji, O.; Chanchao, C.; Wongsiri, S.; Surarit, R.; Svasti, J.; Chiba, S.; Kimura, A. Purification and characterization of alpha-glucosidase I from Japanese honeybee (Apis cerana japonica) and molecular cloning of its cDNA (2006), Biosci. Biotechnol. Biochem., 70, 2889-2898.
[Mohamed 2007] Mohamed, S.A.; Fahmy, A.S.; Salah, H.A. Disaccharidase activities in camel small intestine: Biochemical investigations of maltase-glucoamylase activity (2007), Comp. Biochem. Physiol. B, 146B, 124-130.
[Tsujimoto 2007] Tsujimoto, Y.; Tanaka, H.; Takemura, R.; Yokogawa, T.; Shimonaka, A.; Matsui, H.; Kashiwabara, S.; Watanabe, K.; Suzuki, Y. Molecular determinants of substrate recognition in thermostable alpha-glucosidases belonging to glycoside hydrolase family 13 (2007), J. Biochem., 142, 87-93.
[Martini 2007] Martini, A.C.; Molina, R.I.; Vincenti, L.M.; Santillan, M.E.; Stutz, G.; Ruiz, R.D.; Fiol de Cuneo, M. Neutral alpha-glucosidase activity in mouse: a marker of epididymal function? (2007), Reprod. Fertil. Dev., 19, 563-568.
[Yoshida 2008] Yoshida, K.; Hishida, A.; Iida, O.; Hosokawa, K.; Kawabata, J. Flavonol caffeoylglycosides as alpha-glucosidase inhibitors from Spiraea cantoniensis flower (2008), J. Agric. Food Chem., 56, 4367-4371.
[Alarico 2008] Alarico, S.; da Costa, M.S.; Empadinhas, N. Molecular and physiological role of the trehalose-hydrolyzing alpha-glucosidase from Thermus thermophilus HB27 (2008), J. Bacteriol., 190, 2298-2305.
[Coleri 2009] Coleri, A.; Cokmus, C.; Ozcan, B.; Akkoc, N.; Akcelik, M. Isolation of alpha-glucosidase-producing thermophilic bacilli from hot springs of Turkey (2009), Mikrobiologiia, 78, 68-78.
[Paul 2008] Paul, S.; Chaudhuri, T. K. Chaperone mediated solubilization of 69-kDa recombinant maltodextrin glucosidase in Escherichia coli (2008), J. Appl. Microbiol., 104, 35-41.
[Zibaee 2009] Zibaee, A.; Bandani, A.R.; Ramzi, S. Enzymatic properties of alpha- and beta-glucosidases extracted from midgut and salivary glands of rice striped stem borer, Chilo suppressalis Walker (Lepidoptera: Pyralidae) (2009), C. R. Biol., 332, 633-641.
[Hall 2009] Hall, B.G.; Pikis, A.; Thompson, J. Evolution and biochemistry of family 4 glycosidases: implications for assigning enzyme function in sequence annotations (2009), Mol. Biol. Evol., 26, 2487-2497.
[da Silva 2009] da Silva, T.M.; Michelin, M.; Damasio, A.R.; Maller, A.; Almeida, F.B.; Ruller, R.; Ward, R.J.; Rosa, J.C.; Jorge, J.A.; Terenzi, H.F.; Polizeli, M.d.e..L. Purification and biochemical characterization of a novel alpha-glucosidase from Aspergillus niveus (2009), Antonie van Leeuwenhoek, 96, 569-578.
[Zhou 2009] Zhou, C.; Xue, Y.; Zhang, Y.; Zeng, Y.; Ma, Y. Recombinant expression and characterization of Thermoanaerobacter tengcongensis thermostable alpha-glucosidase with regioselectivity for high yield isomaltooligosaccharides synthesis (2009), J. Microbiol. Biotechnol., 19, 1547-1556.
[Zhou 2010] Zhou, C.; Xue, Y.; Ma, Y. Enhancing the thermostability of alpha-glucosidase from Thermoanaerobacter tengcongensis MB4 by single proline substitution (2010), J. Biosci. Bioeng., 110, 12-17.
[Park 2013] Park, J.E.; Park, S.H.; Woo, J.Y.; Hwang, H.S.; Cha, J.; Lee, H. Enzymatic properties of a thermostable alpha-glucosidase from acidothermophilic crenarchaeon Sulfolobus tokodaii strain 7 (2013), J. Microbiol. Biotechnol., 23, 56-63.
[Choi 2013] Choi, K.H.; Hwang, S.; Cha, J. Identification and characterization of MalA in the maltose/maltodextrin operon of Sulfolobus acidocaldarius DSM639 (2013), J. Bacteriol., 195, 1789-1799.
[Ferrer 2005] Ferrer, M.; Golyshina, O.V.; Plou, F.J.; Timmis, K.N.; Golyshin, P.N. A novel alpha-glucosidase from the acidophilic archaeon Ferroplasma acidiphilum strain Y with high transglycosylation activity and an unusual catalytic nucleophile (2005), Biochem. J., 391, 269-276.
[Dimitrijevic 2012] Dimitrijevic, A.; Velickovic, D.; Milosavic, N.; Bezbradica, D. Specificity of maltase to maltose in three different directions of reaction: hydrolytic, vanillyl alcohol glucoside and vanillyl alcohol isomaltoside synthesis (2012), Biotechnol. Prog., 28, 1450-1456.
[Golyshina 2006] Golyshina, O.V.; Golyshin, P.N.; Timmis, K.N.; Ferrer, M. The 'pH optimum anomaly' of intracellular enzymes of Ferroplasma acidiphilum (2006), Environ. Microbiol., 8, 416-425.
[Kaewmuangmoon 2013] Kaewmuangmoon, J.; Kilaso, M.; Leartsakulpanich, U.; Kimura, K.; Kimura, A.; Chanchao, C. Expression of a secretory alpha-glucosidase II from Apis cerana indica in Pichia pastoris and its characterization (2013), BMC Biotechnol., 13, 16.
[Seo 2011] Seo, S.; Choi, K.; Hwang, S.; Kim, J.; Park, C.; Rho, J.; Cha, J. Characterization of the catalytic and kinetic properties of a thermostable Thermoplasma acidophilum alpha-glucosidase and its transglucosylation reaction with arbutin (2011), J. Mol. Catal. B, 72, 305-312 .
[Ma 2017] Ma, M.; Okuyama, M.; Sato, M.; Tagami, T.; Klahan, P.; Kumagai, Y.; Mori, H.; Kimura, A. Effects of mutation of Asn694 in Aspergillus niger alpha-glucosidase on hydrolysis and transglucosylation (2017), Appl. Microbiol. Biotechnol., 101, 6399-6408 .
[Kim 2017] Kim, N.R.; Jeong, D.W.; Ko, D.S.; Shim, J.H. Characterization of novel thermophilic alpha-glucosidase from Bifidobacterium longum (2017), Int. J. Biol. Macromol., 99, 594-599 .